docosapentaenoyl-2-enoyl-CoA (cpd28755) in ModelSEED biochemistry

formula C43H62N7O17P3S, charge -4, mass 1073.981; SMILES CC/C=C\C/C=C\C/C=C\C/C=C\C/C=C\CCC/C=C/C(=O)SCCNC(=O)CCNC(=O)[C@H](O)C(C)(C)COP(=O)([O-])OP(=O)([O-])OC[C@H]1O[C@@H](n2cnc3c(N)ncnc32)[C@H](O)[C@@H]1OP(=O)([O-])[O-]; InChIKey HGVXUTAEZALTIG-HKHRKLHHSA-J

Synonyms: (2E,7Z,10Z,13Z,16Z,19Z)-docosa-2,7,10,13,16,19-hexaenoyl-CoA; (2E,7Z,10Z,13Z,16Z,19Z)-docosahexaenoyl-CoA; (2E,7Z,10Z,13Z,16Z,19Z)-docosahexaenoyl-coenzyme A(4-); 2trans,7cis,10cis,13cis,16cis,19cis-docosahexaenoyl-CoA(4-); 3'-phosphonatoadenosine 5'-{3-[(3R)-4-({3-[(2-{[(2E,7Z,10Z,13Z,16Z,19Z)-docosa-2,7,10,13,16,19-hexaenoyl]sulfanyl}ethyl)amino]-3-oxopropyl}amino)-3-hydroxy-2,2-dimethyl-4-oxobutyl] diphosphate}

MetaCyc CPD-14425; ChEBI 76461

Formed in:
- 3-hydroxy-docosapentaenoyl-CoA <=> H2O + docosapentaenoyl-2-enoyl-CoA (rxn28227, EC 4.2.1.-)
Consumed in:
- 2 H+ + docosapentaenoyl-2-enoyl-CoA <=> docosapentaenoyl-CoA (rxn28228, EC 1.3.1.-)
- Donor-H2 + docosapentaenoyl-2-enoyl-CoA <=> (7Z,10Z,13Z,16Z,19Z)-Docosapentaenoyl-CoA + Acceptor (rxn46338)
- NADPH + H+ + docosapentaenoyl-2-enoyl-CoA => NADP + (7Z,10Z,13Z,16Z,19Z)-Docosapentaenoyl-CoA (rxn50990)